Lcn8 (MGI:MGI:2135945)
Organism: Mus musculus
Type: Gene Ontology causal activity model

Annotated activities:
- Lcn8 has no recorded molecular function [no data found: GO_REF:0000015]
- Lcn8 acts causally upstream of or within response to hormone [direct assay: PMID 11181548]
Other statements:
- Lcn8 has no recorded location [no data found: GO_REF:0000015]